# Magnesium L-aspartate (JAN)
KEGG drug D02026
Also called: Magnesium aspartate

## Properties
- Formula: (C4H6NO4)2. Mg
- Exact mass: 288.0444
- Mol weight: 288.4945

## Efficacy
- Supplement (magnesium)

## Class
- Gastrointestinal agent
- DG01979  Magnesium containing preparation

## Classification
- Anatomical Therapeutic Chemical (ATC) classification > A ALIMENTARY TRACT AND METABOLISM > A12 MINERAL SUPPLEMENTS > A12C OTHER MINERAL SUPPLEMENTS > A12CC Magnesium > A12CC05 Magnesium aspartate
- Risk category of Japanese OTC drugs > Third-class OTC drugs > Inorganic and organic chemicals > L-Aspartic acid
- Drug groups > Gastrointestinal agent > DG01979  Magnesium containing preparation

## Comment
- Conponent of Aspara (TN)
- ATC code: A12CC05
- Product (mixture): D04952<JP>

## Cross-references
- CAS: 18962-61-3
- PubChem: 7849088
- LigandBox: D02026
